Kinetic measurements of one enzymatic reaction
Desulfovibrio vulgaris: hydrogenase (acceptor) (EC 1.12.99.6). Source: On the relationship between affinity for molecular hydrogen and the physiological directionality of hydrogenases (PMID 15667251).
  reverse direction; rate law Michaelis-Menten; pH 8, 30 °C; Km(Hydrogen) 1e-06 M, concentration(Hydrogen) 0 to 2e-05 M
Pyrococcus furiosus: hydrogenase (acceptor) (EC 1.12.99.6), hydD (Q59669), hydA (Q59670), hydD (Q59669). Source: On the relationship between affinity for molecular hydrogen and the physiological directionality of hydrogenases (PMID 15667251).
  reverse direction; rate law Michaelis-Menten; pH 8, 80 °C; concentration(Hydrogen) 0 to 1e-05 M, Km(Hydrogen) 5e-06 M

Reaction: 2 H+ + 2 e- <-> Hydrogen (SABIO-RK)
KEGG Reaction: R00067
MetaNetX Reaction: MNXR146837
MetaCyc Reaction: MVHMETH-RXN